MNXR177359: RXN-8953.c

Reaction: GDP-4-dehydro-alpha-D-rhamnose + L-glutamate + H2O = 2-oxoglutarate + GDP-alpha-D-perosamine
Not balanced or not checked.
Compounds:
- GDP-4-dehydro-alpha-D-rhamnose (MNXM1104155; chebi:57964), C16H21N5O15P2, charge -2, SMILES C[C@H]1O[C@H](OP(=O)([O-])OP(=O)([O-])OC[C@H]2O[C@@H](N3C=NC4=C3N=C(N)NC4=O)[C@H](O)[C@@H]2O)[C@@H](O)[C@@H](O)C1=O
- L-glutamate (MNXM741173; chebi:29985), C5H8NO4, charge -1, SMILES [NH3+][C@@H](CCC(=O)[O-])C(=O)[O-]
- H2O (WATER; mnx:WATER), H2O, charge 0, SMILES [H]O[H]
- 2-oxoglutarate (MNXM1368744; chebi:16810), C5H4O5, charge -2, SMILES O=C([O-])CCC(=O)C(=O)[O-]
- GDP-alpha-D-perosamine (MNXM18025; chebi:73996), C16H25N6O14P2, charge -1, SMILES C[C@H]1O[C@H](OP(=O)([O-])OP(=O)([O-])OC[C@H]2O[C@@H](N3C=NC4=C3N=C(N)NC4=O)[C@H](O)[C@@H]2O)[C@@H](O)[C@@H](O)[C@@H]1[NH3+]

The same reaction in each source database:
- ModelSEED rxn25263 (RXN-8953.c): H2O + L-Glutamate + GDP-4-dehydro-D-rhamnose = 2-Oxoglutarate + 2 H+ + 4-amino-4,6-dideoxy-D-mannose
